Source: MetaCyc pathway diagram

Processes:
1. H2O + 2-trans, 4-trans-undecadienoyl-CoA => (3R)-hydroxy, 4-trans-undecenoyl-CoA
   catalysed by: peroxisomal multifunctional enzyme type 2
2. (3R)-hydroxy, 4-trans-undecenoyl-CoA + NAD+ => 4-trans-3-oxo-undecenoyl-CoA + NADH + H+
   catalysed by: peroxisomal multifunctional enzyme type 2
3. 4-trans-3-oxo-undecenoyl-CoA + coenzyme A => acetyl-CoA + 2-trans-nonenoyl-CoA
   catalysed by: 3-ketoacyl-CoA thiolase / 3-oxoacyl CoA thiolase
4. 2-trans-nonenoyl-CoA + H2O => (3R)-hydroxy-nonanoyl-CoA
   catalysed by: peroxisomal multifunctional enzyme type 2
5. H2O + O2 + NAD+ + (3R)-hydroxy-nonanoyl-CoA + coenzyme A => hydrogen peroxide + 3-hydroxy-heptanoyl-CoA + NADH + H+ + acetyl-CoA
6. H2O + NAD+ + O2 + 3-hydroxy-heptanoyl-CoA + coenzyme A => NADH + hydrogen peroxide + 3-hydroxypentanoyl-CoA + acetyl-CoA + H+

Pathway name: 10-trans-heptadecenoyl-CoA degradation (MFE-dependent, yeast)

Identifier: PWY-7339
